MDL 72567
organism not stated, Comparative Toxicogenomics Database, MeSH C048349

Effects on cell and tissue processes:
- MDL 72567 inhibits the reaction [AGT protein alternative form results in increased regulation of blood pressure], in Blood Vessels (PMID 2441155)
